Levobunolol
KEGG drug group DG01136

## Class
* Cardiovascular agent
* DG01466  Adrenergic receptor antagonist
* DG01464  beta-Adrenergic receptor antagonist (Beta blocker)
* Ophthalmic agent
* DG03201  Intraocular pressure lowering agent

## Members
* D08115  Levobunolol (INN)
* D01025  Levobunolol hydrochloride (JAN/USP)  <JP/US>

## Comment
* ATC code: S01ED03
